Pathway figure: Systems pharmacology to reveal multi-scale mechanisms of traditional Chinese medicine for gastric cancer
Paper: Systems pharmacology to reveal multi-scale mechanisms of traditional Chinese medicine for gastric cancer. Lulu Zhang, et al. Sci Rep. 2021;11:22149. PMC8589993, F5
Text mining of the figure suggests these Homo sapiens genes: TNF, TLR1, TLR2, CD14, TLR4, HBEGF, EGFR, TAB2, TAB3, TAB1, TRAF1, TRAF2, TRAF3, RAC1, TIRAP, TRAF6, PAK1, RELA, NFKBIA, MYD88, FADD, CNTF, NGF, EGF, JUN, FOS, CASP3, PARP1, CSF1, CSF2, IL15, BCL3, PLAU, MMP3, MMP14, MMP9, SELE, VCAM1, PTGS2, IL18, BCL2L1, XIAP, BCL2
Text mining of the figure suggests these Mus musculus genes: Tnf, Tlr1, Tlr2, Cd14, Tlr4, Hbegf, Egfr, Tab2, Tab3, Tab1, Traf1, Traf2, Traf3, Rac1, Tirap, Traf6, Pak1, Rela, Nfkbia, Mapk14, Mapk3, Myd88, Rip, Fadd, Cntf, Ngf, Egf, Jun, Fos, Casp3, Parp1, Csf1, Csf2, Il15, Bcl3, Junb, Plau, Mmp3, Mmp14, Mmp9, Sele, Vcam1, Ptgs2, Il18, Bcl2l1, Iap1, Xiap, Bcl2

Caption: The gastric cancer pathway and therapeutic modules. The blue squares represented efficacy targets, the green squares represented the other targets in the gastric cancer pathway. Solid arrows indicated activation and dashed arrows indicated inhibition. Different pathways were represented by different colors.
